Relations of Homo sapiens PCED1A in Comparative Toxicogenomics Database, through Pathway Commons
Pathway Commons computed the links between genes from records about chemicals. Many just mean that two genes share a chemical or a treatment in the cited papers.

PCED1A has its expression controlled by NOG [PMID 27188386].
PCED1A is affected by acrylamide [PMID 32763439]; aflatoxin B1 [PMID 28458013]; benzo[e]pyrene [PMID 30157460]; bisphenol A [PMID 31601247]; butanal [PMID 26079696]; cadmium atom [PMID 35301059]; cisplatin [PMID 27392435]; cyclosporin A [PMID 25562108]; dorsomorphin [PMID 27188386]; doxorubicin [PMID 29803840]; fulvestrant [PMID 31601247]; gold molecular entity [PMID 34973136]; leflunomide [PMID 28988120]; methapyrilene [PMID 30157460]; paracetamol [PMID 22230336, 33387578]; silicon dioxide [PMID 34973136]; sodium dodecyl sulfate [PMID 31734321]; sunitinib [PMID 31533062]; temozolomide [PMID 31758290]; testosterone [PMID 33359661]; urethane [PMID 28818685]; valproic acid [PMID 27188386].